CMP-3-deoxy-D-manno-octulosonate biosynthesis in Methylobacterium radiotolerans (strain ATCC 27329 / DSM 1819 / JCM 2831 / NBRC 15690 / NCIMB 10815 / 0-1)

Class: Nucleotide-sugar biosynthesis

Sub-pathway: CMP-3-deoxy-D-manno-octulosonate from 3-deoxy-D-manno-octulosonate and CTP
Step 1 of 1: 3-deoxy-manno-octulosonate cytidylyltransferase, gene kdsB (Mrad2831_3649), UniProt B1LVX5, EC 2.7.7.38
  3-deoxy-alpha-D-manno-oct-2-ulosonate + CTP = CMP-3-deoxy-beta-D-manno-octulosonate + diphosphate [RHEA:23448]
  Location: Cytoplasm
  Evidence for the pathway: by sequence model
